Reaction class: C8x-C8y:*-C2x:C8y+C8y-C8y+C8y; O1a-O2a:*-C1a:C8y-C8y; O1a-O2x:*-C1z:C8y-C8y
KEGG reaction class RC02252 (atom-type changes at the reaction centre, the different atoms and the matched atoms)

Substrate-product pairs:
  Acronycine / 1,3-Dihydroxy-N-methylacridone

Reactions:
  1,3-Dihydroxy-N-methylacridone <=> Acronycine (R08471)

Pathways:
  Biosynthesis of various alkaloids (rn00996)
  Biosynthesis of secondary metabolites (rn01110)
